Ptpn7 (MGI:MGI:2156893)
Organism: Mus musculus
Type: Gene Ontology causal activity model

Annotated activities:
- Ptpn7 acts causally upstream of or within protein dephosphorylation [mutant phenotype: PMID 11564869]
- Ptpn7 has protein tyrosine phosphatase activity [author statement supported by traceable reference: PMID 11564869]